Epigenetic changes in miRNAs and their role in CLL prognosis
MicroRNAs: Potential prognostic and theranostic biomarkers in chronic lymphocytic leukemia. Afgar Ali, et al. EJHaem. 2024 Feb;5(1). PMC10887358, F3

Epigenetic changes in miRNAs and their role in CLL prognosis. MiR‐129‐2, miR‐34b/c, miR‐3151, and miR‐9‐3 are tumor suppressors and hypermethylation of their promoter regions decreases their expression. Low expression of miR‐34b/c inhibits the activation of the Tp53 signaling pathway and reduces apoptosis. On the other hand, decreased expression of miR‐3151 and miR‐9‐3 initiate the MEK/ERK, PI3K/AKT, and NF‐κB pathways, leading to reduced apoptosis, increased cell proliferation, and unfavorable prognosis of CLL

Text mining of the figure suggests these Homo sapiens genes: TP53, MIR34B, MIR129-2, EPHB2, MAPK1, MAPK3, MAP2K7, MAP2K1, MAP2K2, PIK3CA, PIK3CB, PIK3CD, PIK3CG, PIK3R3, PIK3R4, PIK3R5, PIK3R6, PIK3R1, PIK3R2, AKT1, AKT2, AKT3, MIR3151, NFKB1, MIR9-3
